Caption: The cyclin D–CDK4/6–INK4–Rb pathway and cell cycle control. CDK, cyclin-dependent kinase; E2F, E2 transcription factor; ER, estrogen receptor; G, growth phase; INK4, inhibitor of CDK4; M, mitosis; P, phosphorylation; Rb, retinoblastoma; S, synthesis phase.
Paper: HR+, HER2– Advanced Breast Cancer and CDK4/6 Inhibitors: Mode of Action, Clinical Activity, and Safety Profiles. Sarah L. Sammons, et al. Curr Cancer Drug Targets. 2017 Sep;17(7):637-649. PMC5652078, F1
Pathway figure: Cyclin D–CDK4/6–INK4–Rb pathway and cell cycle control
